MNXR167360: reaction in the MetaNetX namespace

Reaction: acetyl-CoA (MNXM1104266) + 1-O-octadecyl-sn-glycero-3-phosphocholine (MNXM1106897) = 1-O-octadecyl-2-acetyl-sn-glycero-3-phosphocholine (MNXM35360) + CoA (MNXM727276)
Mass and charge balanced.

The same reaction in each source database:
- Rhea 37699: 1-O-octadecyl-sn-glycero-3-phosphocholine + acetyl-CoA = 1-O-octadecyl-2-acetyl-sn-glycero-3-phosphocholine + CoA
